Candidate Homo sapiens genes, from OCR of the figure and alias matching: CX3CL1, CX3CR1, MERTK, SIRPA, CD47

Caption: Microglia-mediated synaptic plasticity (schematic diagram, created with BioRender). Under physiological conditions in the CNS, microglia precisely regulate synaptic plasticity through multiple canonical signaling pathways. (1) “Find-me” signals: CX3CL1 exists in membrane-bound (mCX3CL1) and soluble forms (sCX3CL1), mediating adhesion and chemotaxis, respectively, both of which bind to microglial CX3CR1 to promote targeted recruitment to synaptic sites. (2) “Eat-me” signals: PS exposure on less active synapses is recognized by microglial receptors such as GPR56 and MERTK, promoting synaptic engulfment. Complement signaling also plays a central role, with C1q and C3 deposition facilitating C3b generation and binding to CR3 on microglia, thereby driving phagocytosis. (3) “Do not-eat-me” signals: neuronal CD47 and CD200 interact with microglial SIRPα and CD200R, respectively, suppressing excessive synaptic pruning. In glaucoma, microglia show increased numbers and morphological activation, colocalizing with degenerating RGC synaptic elements, alongside abnormal complement activation (notably upregulated C1q), suggesting their involvement in synaptic remodeling, although the precise mechanisms remain to be elucidated
Paper: Microglial regulation of synaptic plasticity in transsynaptic degeneration of glaucoma. Yingying He, et al. Front Neurosci. 2026 May 28;20(NA). PMC13253533, F2
Pathway figure: Microglia-mediated synaptic plasticity (schematic diagram, created with BioRender)
